Chek1 (MGI:MGI:1202065)
Organism: Mus musculus
Type: Gene Ontology causal activity model

Annotated activities:
- Chek1 acts causally upstream of or within DNA damage response [direct assay: PMID 11790307]
- Chek1 acts causally upstream of or within inner cell mass cell proliferation [mutant phenotype: PMID 10859163]
- Chek1 acts causally upstream of or within regulation of gene expression [genetic interaction: PMID 21737879]
- Chek1 acts causally upstream of or within DNA damage checkpoint signaling [mutant phenotype: PMID 10859164]
- Chek1 acts causally upstream of or within apoptotic process involved in development [mutant phenotype: PMID 10859163]
- Chek1 acts causally upstream of or within G2/M transition of mitotic cell cycle [mutant phenotype: PMID 10859164]
- Chek1 acts causally upstream of or within mitotic cell cycle checkpoint signaling [mutant phenotype: PMID 10859163]
- Chek1 acts causally upstream of or within regulation of cell population proliferation [mutant phenotype: PMID 21737879]
- Chek1 acts causally upstream of or within protein phosphorylation [direct assay: PMID 15364958]
- Chek1 acts causally upstream of or within DNA repair [direct assay: PMID 15364958]
- Chek1 acts causally upstream of or within nucleus organization [mutant phenotype: PMID 10859163]
- Chek1 has protein binding; input Blm [physical interaction: PMID 15364958]
- Chek1 has protein kinase activity [mutant phenotype: PMID 15364958]
Other statements:
- Chek1 (located in nucleus) [direct assay: PMID 11555636]
- Chek1 (located in replication fork) [direct assay: PMID 15364958]